Left side:
- (2S)-2-amino-2'-deoxyadenylo-succinate [(2S)-2-amino-2'-deoxyadenylo-succinate(4−)]: CHEBI:172924; formula C14H15N6O10P, charge -4; SMILES Nc1nc(N[C@@H](CC(=O)[O-])C(=O)[O-])c2ncn([C@H]3C[C@H](O)[C@@H](COP(=O)([O-])[O-])O3)c2n1
Right side:
- dZMP [2-amino-2'-deoxyadenosine 5'-monophosphate(2−)]: CHEBI:172927; formula C10H13N6O6P, charge -2; SMILES Nc1nc(N)c2ncn([C@H]3C[C@H](O)[C@@H](COP(=O)([O-])[O-])O3)c2n1
- fumarate [fumarate(2−)]: CHEBI:29806; formula C4H2O4, charge -2; SMILES O=C([O-])/C=C/C(=O)[O-]
Reaction SMILES (left to right): NC1=NC2=C(N=CN2[C@H]2C[C@H](O)[C@@H](COP(=O)([O-])[O-])O2)C(N[C@@H](CC(=O)[O-])C(=O)[O-])=N1>>NC1=NC2=C(N=CN2[C@H]2C[C@H](O)[C@@H](COP(=O)([O-])[O-])O2)C(N)=N1.O=C([O-])/C=C/C(=O)[O-]
Status: approved, chemically balanced.

Enzymes curated in Swiss-Prot (2 proteins, 2 organisms):
- Escherichia coli (strain K12): purB, Adenylosuccinate lyase (P0AB89; physiological direction left-to-right; experimental; PMID:33926954)
- Vibrio cholerae serotype O1 (strain ATCC 39541 / Classical Ogawa 395 / O395): purB, Adenylosuccinate lyase (A0A0H3AL67; physiological direction left-to-right; experimental; PMID:33926955)

Literature: PMID:33926955, PMID:33926954

These participants make up RHEA:67636: (2S)-2-amino-2'-deoxyadenylo-succinate = dZMP + fumarate
